EC 1.1.1.45, L-gulonate 3-dehydrogenase (SABIO-RK enzyme)
Other names: L-gulonate:NAD+ 3-oxidoreductase; L-3-aldonate dehydrogenase; L-3-aldonic dehydrogenase; L-gulonic acid dehydrogenase; L-beta-hydroxyacid dehydrogenase; L-beta-hydroxy-acid-NAD+-oxidoreductase; L-3-hydroxyacid dehydrogenase
Class: Oxidoreductases > Acting on the CH-OH group of donors > With NAD(+) or NADP(+) as acceptor

Reactions measured:
- NAD+ + L-Gulonate <-> NADH + H+ + 3-Dehydro-L-gulonate
- NAD+ + Threonate <-> NADH + H+ + 3-Dehydro-L-threonate
- NADP+ + L-Gulonate <-> H+ + NADPH + 3-Dehydro-L-gulonate
- NADH + H+ + Acetoacetate <-> NAD+ + (S)-3-Hydroxybutanoate
- NADH + H+ + 2,3-Diketogulonate <-> NAD+ + 2-Ketogulonate